Schematic illustration shows targeting of the hnRNPA1/pri-miRNA-18*/K-RAS pathway by miR-25-3p and miR-15a-5p
Regulation of hnRNPA1 by microRNAs controls the miR-18a–K-RAS axis in chemotherapy-resistant ovarian cancer. Cristian Rodriguez-Aguayo, et al. Cell Discov. 2017;3:17029. PMC5594916, F6

Automatic matches of the figure's words to Homo sapiens gene names (unchecked): HNRNPA1, DROSHA, DGCR8
